iAM_Pb448: Reactions with no subsystem (part 1 of 2)
Organism: Plasmodium berghei
300 reactions and 156 genes.

1. Acyl-carrier protein synthase(apicoplast) (ACPS1c)
   Apoprotein + CoA => Acyl carrier protein + H+ + Adenosine 3',5'-bisphosphate  (chloroplast)
   Genes: PBANKA_052160

2. Alcoholdehydrogenase(glycerol,apicoplast) (ALCD19c)
   D-Glyceraldehyde + H+ + NADH <=> Glycerol + NAD+  (chloroplast)
   Genes: PBANKA_114050

3. Ap3AHydrolase (AP3AH)
   P1,P3-Bis(5-adenosyl)triphosphate + H2O => ADP + AMP + 2 H+  (cytosol)
   Genes: PBANKA_061190

4. Cadaverineoxidase (DAPO)
   1,5-Diaminopentane + O2 => 5-Aminopentanoate + H+ + Ammonium  (cytosol)

5. Dodecaprenyl-diphosphatesynthase (DDPDPS)
   8 Isopentenyl diphosphate + Trans,trans,cis-Geranylgeranyl diphosphate => Dodecaprenyldiphosphate + 8 Diphosphate  (cytosol)

6. Dodecaprenyl-diphosphatereductase (DDPDPRD)
   Dodecaprenyldiphosphate + H+ + NADPH <=> Dolichol(12subunits)diphosphate + NADP+  (cytosol)

7. Dolicholdiphosphatephosphatase(12subunit) (DOLDPP12)
   Dolichol(12subunits)diphosphate + H2O => Dolichol(12subunits)phosphate + H+ + Phosphate  (cytosol)

8. Dolichyl-phosphate(12subunits)D-mannosyltransferase (DOL12PMT)
   Dolichol(12subunits)phosphate + GDP-D-mannose => Dolichylphosphate(12subunits)D-mannose + GDP  (cytosol)
   Genes: PBANKA_090740

9. GLCNACPT dolp12 (GLCNACPT_dolp12)
   Dolichol(12subunits)phosphate + UDP-N-acetyl-D-glucosamine => N-Acetyl-D-glucosaminyl diphosphodolichol(12) + UMP  (cytosol)
   Genes: PBANKA_121730 or PBANKA_122430

10. UDP-GlcNAc:N-acetyl-D-glucosaminyl diphosphodolichol N-acetyl-D-glucosaminyltransferase (GLCNACT_dolp12)
   N-Acetyl-D-glucosaminyl diphosphodolichol(12) + UDP-N-acetyl-D-glucosamine => N,N-Diacetylchitobiosyl diphosphodolichol PP-Dol12(-a1)GlcNAc(4-b1)GlcNAc + H+ + UDP  (cytosol)
   Genes: PBANKA_122430 or PBANKA_030840

11. DOLASNT12
   Asn X Ser FSLASH Thr l + N,N-Diacetylchitobiosyl diphosphodolichol PP-Dol12(-a1)GlcNAc(4-b1)GlcNAc => Dolichol(12subunits)diphosphate + (alpha-D-Glucosyl)3-(alpha-D-mannosyl)8-beta-D-mannosyl-diacetylchitobiosyl-L-asparagine (protein) + H+  (cytosol)
   Genes: PBANKA_093140 or PBANKA_082050

12. DHNATT
   1,4-Dihydroxy-2-naphthoate + Geranylgeranyl diphosphate + H+ => 2-Demethylmenaquinone4 + CO2 + Diphosphate  (cytosol)

13. S-adenosylmethione:2-demethylmenaquinonemethyltransferase (AMMQT4_2)
   2-Demethylmenaquinone4 + S-Adenosyl-L-methionine => S-Adenosyl-L-homocysteine + H+ + Menaquinone4  (cytosol)

14. Dihydooroticaciddehydrogenase(menaquinone4) (DHORD10m)
   (S)-Dihydroorotate + Menaquinone4 => Menaquinol4 + Orotate  (mitochondria)
   Genes: PBANKA_010210

15. Malate dehydrogenase(menaquinone 4 as acceptor) (MDH7m)
   L-Malate + Menaquinone4 <=> Menaquinol4 + Oxaloacetate  (mitochondria)
   Genes: PBANKA_111630

16. Malate dehydrogenase(ubiquinone 8 as acceptor) (MDH6)
   L-Malate + Ubiquinone-8 <=> Oxaloacetate + Ubiquinol-8  (mitochondria)
   Genes: PBANKA_111630

17. Dihydooroticaciddehydrogenase(quinone8) (DHORD9m)
   (S)-Dihydroorotate + Ubiquinone-8 => Orotate + Ubiquinol-8  (mitochondria)
   Genes: PBANKA_010210

18. Deoxyinosinekinase(dIMP:ATP) (DIK1)
   ATP + DIMP C10H12N4O7P <=> ADP + DIDP; 2'-deoxyinosine-5'-diphosphate(3-)  (cytosol)
   Genes: PBANKA_146420

19. Dolicholkinase(11subunits) (DOLK11)
   CTP + Dolichol(11subunits) => CDP + Dolichol(11subunits)phosphate + H+  (cytosol)
   Genes: PBANKA_020370

20. Ribonucleoside-diphosphate reductase(CDP)(plasmoredoxin) (RNDR3c)
   CDP + Plasmoredoxin,reduced => DCDP + H2O + Plasmoredoxin,oxidized  (cytosol)
   Genes: PBANKA_103660 and PBANKA_061160 and PBANKA_121420 and PBANKA_040220

21. Plasmoredoxin reductase(Glutathione) (PLRXR2)
   Plasmoredoxin,oxidized + Reduced thioredoxin => Plasmoredoxin,reduced + Oxidized thioredoxin  (cytosol)
   Genes: (PBANKA_082630 or PBANKA_132090) and PBANKA_040220

22. Glutaredoxinreductase(plasmoredoxin) (GRXR2)
   Glutaredoxin (oxidized) + Plasmoredoxin,reduced => Glutaredoxin (reduced) + Plasmoredoxin,oxidized  (cytosol)
   Genes: PBANKA_040470 and PBANKA_040220

23. Hydrogenperoxidereductase(glutaredoxin) (GRX)
   Glutaredoxin (reduced) + Hydrogen peroxide => Glutaredoxin (oxidized) + 2 H2O  (cytosol)
   Genes: (PBANKA_122800 or PBANKA_130280 or PBANKA_143080) and PBANKA_040470

24. Glutaredoxin reductase (GRXR), EC 1.8.4.2
   Glutaredoxin (oxidized) + 2 Reduced glutathione => Glutaredoxin (reduced) + Oxidized glutathione  (cytosol)
   Genes: PBANKA_040470

25. Plasmoredoxin reductase(Glutathione) (PLRXR)
   Oxidized glutathione + Plasmoredoxin,reduced => 2 Reduced glutathione + Plasmoredoxin,oxidized  (cytosol)
   Genes: PBANKA_040220

26. Thioredoxin reductase(Glutathione) (TRDR4)
   Oxidized glutathione + Reduced thioredoxin <=> 2 Reduced glutathione + Oxidized thioredoxin  (cytosol)
   Genes: PBANKA_082630

27. Hydrogen peroxide reductase(plasmoredoxin) (PLRX)
   Hydrogen peroxide + Plasmoredoxin,reduced => 2 H2O + Plasmoredoxin,oxidized  (cytosol)
   Genes: (PBANKA_122800 or PBANKA_130280 or PBANKA_143080) and PBANKA_040220

28. Ribonucleoside-diphosphate reductase(ADP)(plasmoredoxin) (RNDR1c)
   ADP + Plasmoredoxin,reduced => DADP + H2O + Plasmoredoxin,oxidized  (cytosol)
   Genes: PBANKA_103660 and PBANKA_061160 and PBANKA_121420 and PBANKA_040220

29. Ribonucleoside-diphosphate reductase(GDP)(plasmoredoxin) (RNDR2c)
   GDP + Plasmoredoxin,reduced => DGDP + H2O + Plasmoredoxin,oxidized  (cytosol)
   Genes: PBANKA_103660 and PBANKA_061160 and PBANKA_121420 and PBANKA_040220

30. Ribonucleoside-diphosphate reductase(UDP)(plasmoredoxin) (RNDR4c)
   Plasmoredoxin,reduced + UDP => DUDP + H2O + Plasmoredoxin,oxidized  (cytosol)
   Genes: PBANKA_103660 and PBANKA_061160 and PBANKA_121420 and PBANKA_040220

31. Dolichyl-phosphate(11subunits)D-mannosyltransferase (DOL11PMT)
   Dolichol(11subunits)phosphate + GDP-D-mannose => Dolichylphosphate(11subunits)D-mannose + GDP  (cytosol)
   Genes: PBANKA_090740

32. GLCNACPT dolp11 (GLCNACPT_dolp11)
   Dolichol(11subunits)phosphate + UDP-N-acetyl-D-glucosamine => N-Acetyl-D-glucosaminyl diphosphodolichol(11) + UMP  (cytosol)
   Genes: PBANKA_121730 or PBANKA_122430

33. UDP-GlcNAc:N-acetyl-D-glucosaminyl diphosphodolichol N-acetyl-D-glucosaminyltransferase (GLCNACT_dolp11)
   N-Acetyl-D-glucosaminyl diphosphodolichol(11) + UDP-N-acetyl-D-glucosamine => N,N-Diacetylchitobiosyl diphosphodolichol PP-Dol11(-a1)GlcNAc(4-b1)GlcNAc + H+ + UDP  (cytosol)
   Genes: PBANKA_122430 or PBANKA_030840

34. Dolichyl-diphosphooligosaccharide:protein-L-asparagineoligopolysaccharidotransferase (DOLASNT11)
   Asn X Ser FSLASH Thr l + N,N-Diacetylchitobiosyl diphosphodolichol PP-Dol11(-a1)GlcNAc(4-b1)GlcNAc => Dolichol(11subunits)diphosphate + (alpha-D-Glucosyl)3-(alpha-D-mannosyl)8-beta-D-mannosyl-diacetylchitobiosyl-L-asparagine (protein) + H+  (cytosol)
   Genes: PBANKA_093140 or PBANKA_082050

35. Dolicholdiphosphatephosphatase(11subunit) (DOLDPP11)
   Dolichol(11subunits)diphosphate + H2O => Dolichol(11subunits)phosphate + H+ + Phosphate  (cytosol)

36. Undecaprenyl-diphosphate reductase (UDPDPRD)
   H+ + NADPH + Undecaprenyl diphosphate <=> Dolichol(11subunits)diphosphate + NADP+  (cytosol)

37. Dolicholkinase(12subunits) (DOLK12)
   CTP + Dolichol(12subunits) => CDP + Dolichol(12subunits)phosphate + H+  (cytosol)
   Genes: PBANKA_020370

38. Dephospho-CoAkinase,apicoplast (DPCOAKc)
   ATP + Dephospho-CoA => ADP + CoA + H+  (chloroplast)
   Genes: PBANKA_130760

39. 3-hydroxyacyl-CoAdehydratase (ECOAH40)
   3-Methylbut-2-enoyl-CoA + H2O => 3-Hydroxyisovaleryl-CoA  (cytosol)
   Genes: PBANKA_101930 or PBANKA_050150

40. Gp4Ghydrolase,assymetrically (GP4GH1)
   P1,P4-Bis(5'-guanosyl) tetraphosphate + H2O => GMP + GTP + 2 H+  (cytosol)
   Genes: PBANKA_123530

41. Glycerol-3-phosphateacyltransferase(C16:0) (GPAM_pf_16_0)
   Glycerol 3-phosphate + Palmitoyl-CoA (n-C16:0CoA) => Lysophosphatidic acid(plasmodium,C16:0) + CoA  (cytosol)
   Genes: PBANKA_142850 or PBANKA_141670

42. 1-acylglycerol-3-phosphateO-acyl transferase1(C16:0,C16:0) (AGPAT1_16_0_16_2)
   Lysophosphatidic acid(plasmodium,C16:0) + Palmitoyl-CoA (n-C16:0CoA) => CoA + Phosphatidic acid(plasmodium,C16:0,C16:0)  (cytosol)
   Genes: PBANKA_130820

43. Phosphatidic acid phosphatase(C16:0,C16:0) (PPAP_16_0_16_1)
   H2O + Phosphatidic acid(plasmodium,C16:0,C16:0) => Diacylglycerol(plasmodium,C16:0,C16:0) + Phosphate  (cytosol)
   Genes: PBANKA_040180

44. Choline phosphotransferase(C16:0,C16:0) (CEPTC_16_0_16_1)
   CDPcholine + Diacylglycerol(plasmodium,C16:0,C16:0) => CMP + H+ + Phosphatidyl choline(plasmodium,C16:0,C16:0)  (cytosol)
   Genes: PBANKA_112700

45. Phospholipase A2(C16:0,C16:0) (PLA2_2_16_0_16_1)
   H2O + Phosphatidyl choline(plasmodium,C16:0,C16:0) => H+ + Hexadecanoate (n-C16:0) + Lysophosphatidyl choline(plasmodium,C16:0)  (cytosol)
   Genes: PBANKA_030620 or PBANKA_113430 or PBANKA_031530

46. Lysophospholipase(lysophosphatidyl choline,C16:0) (LPASE_16_1)
   H2O + Lysophosphatidyl choline(plasmodium,C16:0) => Sn-Glycero-3-phosphocholine + H+ + Hexadecanoate (n-C16:0)  (cytosol)
   Genes: PBANKA_122030 or PBANKA_122020

47. Phosphatidyl cholinephospho lipaseC(C16:0,C16:0) (PCPLC_16_0_16_0)
   H2O + Phosphatidyl choline(plasmodium,C16:0,C16:0) => Choline phosphate + Diacylglycerol(plasmodium,C16:0,C16:0) + H+  (cytosol)
   Genes: PBANKA_121190

48. Ethanolamine phosphotransferase(C16:0,C16:0) (CEPTE_16_0_16_1)
   CDPethanolamine + Diacylglycerol(plasmodium,C16:0,C16:0) => CMP + H+ + Phosphatidyl ethanolamine(plasmodium,C16:0,C16:0)  (cytosol)
   Genes: PBANKA_112700

49. Phosphatidyl ethanolamine phospholipaseC(C16:0,C16:0) (PEPLC_16_0_16_0)
   H2O + Phosphatidyl ethanolamine(plasmodium,C16:0,C16:0) => Diacylglycerol(plasmodium,C16:0,C16:0) + Ethanolamine phosphate + H+  (cytosol)
   Genes: PBANKA_121190

50. Diacylglycerol Kinase(C16:0,C16:0) (DAGK_16_0_16_0)
   ATP + Diacylglycerol(plasmodium,C16:0,C16:0) => ADP + H+ + Phosphatidic acid(plasmodium,C16:0,C16:0)  (cytosol)
   Genes: PBANKA_133460 or PBANKA_083120

51. Phosphatidate cytidyly transferase(C16:0,C16:0) (CDS_16_0_16_1)
   CTP + H+ + Phosphatidic acid(plasmodium,C16:0,C16:0) => CDP diacylglycerol(plasmodium,C16:0,C16:0) + Diphosphate  (cytosol)
   Genes: PBANKA_103260

52. Phosphatidylinositol synthase(plasmodium,C16:0,C16:0) (CDIPTr_16_0_16_1)
   CDP diacylglycerol(plasmodium,C16:0,C16:0) + Myo-Inositol <=> CMP + H+ + Phosphatidyl inositol(plasmodium,C16:0,C16:0)  (cytosol)
   Genes: PBANKA_141410

53. Phospholipase A2(C16:0,C16:0) (PLA2_1_16_0_16_0)
   H2O + Phosphatidyl ethanolamine(plasmodium,C16:0,C16:0) => H+ + Hexadecanoate (n-C16:0) + Lysophosphatidyl ethanolamine(plasmodium,C16:0)  (cytosol)
   Genes: PBANKA_030620 or PBANKA_113430 or PBANKA_031530

54. Lysophospholipase(lysophosphatidyl ethanolamine,C16:0) (LPASE_2_16_0)
   H2O + Lysophosphatidyl ethanolamine(plasmodium,C16:0) => Sn-Glycero-3-phosphoethanolamine + H+ + Hexadecanoate (n-C16:0)  (cytosol)
   Genes: PBANKA_122030 or PBANKA_122020

55. 1-acylglycerol-3-phosphateO-acyl transferase1(C16:0,C18:0) (AGPAT1_16_0_18_5)
   Lysophosphatidic acid(plasmodium,C16:0) + Stearoyl-CoA (n-C18:0CoA) => CoA + Phosphatidic acid(plasmodium,C16:0,C18:0)  (cytosol)
   Genes: PBANKA_130820

56. Phosphatidic acid phosphatase(C16:0,C18:0) (PPAP_16_0_18_3)
   H2O + Phosphatidic acid(plasmodium,C16:0,C18:0) => Diacylglycerol(plasmodium,C16:0,C18:0) + Phosphate  (cytosol)
   Genes: PBANKA_040180

57. Diacylglycerolacyltransferase (DGATpf_16_0_18_0_stcoa)
   Diacylglycerol(plasmodium,C16:0,C18:0) + Stearoyl-CoA (n-C18:0CoA) => CoA + 1-hexadecanoyl-2,3-dioctadecanoyl-sn-glycerol  (cytosol)
   Genes: PBANKA_121620

58. Triacylglycerol acyl hydrolase(16:0/18:0/18:0) (TAGAH_pf_16_0_18_0_18_0)
   H2O + 1-hexadecanoyl-2,3-dioctadecanoyl-sn-glycerol => Diacylglycerol(plasmodium,C16:0,C18:0) + H+ + Octadecanoate (n-C18:0)  (cytosol)
   Genes: PBANKA_082490 or PBANKA_092180 or PBANKA_101750

59. Choline phospho transferase(C16:0,C18:0) (CEPTC_16_0_18_5)
   CDPcholine + Diacylglycerol(plasmodium,C16:0,C18:0) => CMP + H+ + Phosphatidyl choline(plasmodium,C16:0,C18:0)  (cytosol)
   Genes: PBANKA_112700

60. Diacylglycerol Kinase(C16:0,C18:0) (DAGK_16_0_18_0)
   ATP + Diacylglycerol(plasmodium,C16:0,C18:0) => ADP + H+ + Phosphatidic acid(plasmodium,C16:0,C18:0)  (cytosol)
   Genes: PBANKA_133460 or PBANKA_083120

61. Phosphatidate cytidyly transferase(C16:0,C18:0) (CDS_16_0_18_3)
   CTP + H+ + Phosphatidic acid(plasmodium,C16:0,C18:0) => CDP diacylglycerol(plasmodium,C16:0,C18:0) + Diphosphate  (cytosol)
   Genes: PBANKA_103260

62. Phosphatidylinositol synthase(plasmodium,C16:0,C18:0) (CDIPTr_16_0_18_3)
   CDP diacylglycerol(plasmodium,C16:0,C18:0) + Myo-Inositol <=> CMP + H+ + Phosphatidyl inositol(plasmodium,C16:0,C18:0)  (cytosol)
   Genes: PBANKA_141410

63. 1-acylglycerol-3-phosphateO-acyl transferase1(C16:0,C18:1) (AGPAT1_16_0_18_6)
   Lysophosphatidic acid(plasmodium,C16:0) + Octadecenoyl-CoA (n-C18:1CoA) => CoA + Phosphatidic acid(plasmodium,C16:0,C18:1)  (cytosol)
   Genes: PBANKA_130820

64. Phosphatidic acid phosphatase(C16:0,C18:1) (PPAP_16_0_18_4)
   H2O + Phosphatidic acid(plasmodium,C16:0,C18:1) => Diacylglycerol(plasmodium,C16:0,C18:1) + Phosphate  (cytosol)
   Genes: PBANKA_040180

65. 1,2-diacyl-sn-glycerolacyl hydrolase(C16:0,C18:1) (DAGAH160181)
   Diacylglycerol(plasmodium,C16:0,C18:1) + H2O => H+ + 1-monoacylglycerol (16:0) + Octadecenoate (n-C18:1)  (cytosol)
   Genes: PBANKA_082490 or PBANKA_092180 or PBANKA_101750

66. Choline phosphotransferase(C16:0,C18:1) (CEPTC_16_0_18_3)
   CDPcholine + Diacylglycerol(plasmodium,C16:0,C18:1) => CMP + H+ + Phosphatidyl choline(plasmodium,C16:0,C18:1)  (cytosol)
   Genes: PBANKA_112700

67. Phospholipase A2(C16:0,C18:1) (PLA2_2_16_0_18_3)
   H2O + Phosphatidyl choline(plasmodium,C16:0,C18:1) => H+ + Lysophosphatidyl choline(plasmodium,C16:0) + Octadecenoate (n-C18:1)  (cytosol)
   Genes: PBANKA_030620 or PBANKA_113430 or PBANKA_031530

68. Phosphatidyl cholinephospho lipaseC(C16:0,C18:1) (PCPLC_16_0_18_1)
   H2O + Phosphatidyl choline(plasmodium,C16:0,C18:1) => Choline phosphate + Diacylglycerol(plasmodium,C16:0,C18:1) + H+  (cytosol)
   Genes: PBANKA_121190

69. Ethanolamine phosphotransferase(C16:0,C18:1) (CEPTE_16_0_18_3)
   CDPethanolamine + Diacylglycerol(plasmodium,C16:0,C18:1) => CMP + H+ + Phosphatidyl ethanolamine(plasmodium,C16:0,C18:1)  (cytosol)
   Genes: PBANKA_112700

70. Phosphatidyl ethanolamine phospholipaseC(C16:0,C18:1) (PEPLC_16_0_18_1)
   H2O + Phosphatidyl ethanolamine(plasmodium,C16:0,C18:1) => Diacylglycerol(plasmodium,C16:0,C18:1) + Ethanolamine phosphate + H+  (cytosol)
   Genes: PBANKA_121190

71. Diacylglycerol Kinase(C16:0,C18:1) (DAGK_16_0_18_1)
   ATP + Diacylglycerol(plasmodium,C16:0,C18:1) => ADP + H+ + Phosphatidic acid(plasmodium,C16:0,C18:1)  (cytosol)
   Genes: PBANKA_133460 or PBANKA_083120

72. Phosphatidate cytidyly transferase(C16:0,C18:1) (CDS_16_0_18_4)
   CTP + H+ + Phosphatidic acid(plasmodium,C16:0,C18:1) => CDP diacylglycerol(plasmodium,C16:0,C18:1) + Diphosphate  (cytosol)
   Genes: PBANKA_103260

73. Phosphatidylinositol synthase(plasmodium,C16:0,C18:1) (CDIPTr_16_0_18_4)
   CDP diacylglycerol(plasmodium,C16:0,C18:1) + Myo-Inositol <=> CMP + H+ + Phosphatidyl inositol(plasmodium,C16:0,C18:1)  (cytosol)
   Genes: PBANKA_141410

74. Phosphatidyl inositol3-kinase(C16:0,C18:1) (PIK3_16_0_18_1)
   ATP + Phosphatidyl inositol(plasmodium,C16:0,C18:1) => ADP + H+ + 1-Phosphatidyl-1D-myo-inositol3-phosphate(plasmodium,C16:0,C18:1)  (cytosol)
   Genes: PBANKA_111490 or PBANKA_040930

75. Phosphatidyl inositol3-phosphate5-kinase(C16:0,C18:1)EC.2.7.1.68 (PI3P4K_16_0_18_1_EC_2_7_1_68)
   ATP + 1-Phosphatidyl-1D-myo-inositol3-phosphate(plasmodium,C16:0,C18:1) => ADP + H+ + Phosphatidylinositol 3,4-bisphosphate(plasmodium,C16:0,C18:1)  (cytosol)
   Genes: PBANKA_020310 or PBANKA_091860 or PBANKA_051520

76. Phosphatidyl inositol3,4,5triphosphate(C16:0,C18:1) (PI34P5K_16_0_18_3)
   ATP + Phosphatidylinositol 3,4-bisphosphate(plasmodium,C16:0,C18:1) => ADP + H+ + Phosphatidylinositol 3,4,5-trisphosphate(plasmodium,C16:0,C18:1)  (cytosol)
   Genes: PBANKA_111490 or PBANKA_040930

77. Phosphatidyl inositol 4-kinase(C16:0,C18:1) (PIK4_16_0_18_3)
   ATP + Phosphatidyl inositol(plasmodium,C16:0,C18:1) => ADP + H+ + 1-Phosphatidyl-1D-myo-inositol4-phosphate(plasmodium,C16:0,C18:1)  (cytosol)
   Genes: PBANKA_1109400 or PBANKA_072200 or PBANKA_040930

78. Phosphatidyl inositol3-phosphate4-kinase(C16:0,C18:1) (PI3P4K_16_0_18_1_EC_2_7_1_137)
   ATP + 1-Phosphatidyl-1D-myo-inositol4-phosphate(plasmodium,C16:0,C18:1) => ADP + H+ + Phosphatidylinositol 3,4-bisphosphate(plasmodium,C16:0,C18:1)  (cytosol)
   Genes: PBANKA_111490 or PBANKA_040930

79. Phosphatidyl inositol 4-phosphate5-kinase(C16:0,C18:1) (PI4P5K_16_0_18_5)
   ATP + 1-Phosphatidyl-1D-myo-inositol4-phosphate(plasmodium,C16:0,C18:1) => ADP + H+ + Phosphatidyl inositol4,5-bisphosphate(plasmodium,C16:0,C18:1)  (cytosol)
   Genes: PBANKA_020310 or PBANKA_091860 or PBANKA_051520

80. Phosphatidyl inositol 4,5-bisphosphatephospholipase C(C16:0,C18:1) (PI45PLC_16_0_18_3)
   H2O + Phosphatidyl inositol4,5-bisphosphate(plasmodium,C16:0,C18:1) => Diacylglycerol(plasmodium,C16:0,C18:1) + H+ + 1D myo Inositol 1 4 5 trisphosphate  (cytosol)
   Genes: PBANKA_121190

81. Phosphatidyl-CMP:glycerophosphate phosphatidyl transferase (PGPPT_pf)
   CDP diacylglycerol(plasmodium,C16:0,C18:1) + Glycerol 3-phosphate => CMP + H+ + Phosphatidyl glycerophsophate(plasmodium)  (cytosol)
   Genes: PBANKA_071060

82. Phosphatidyl glycerol phosphate phosphatase (PGPP_pf)
   H2O + Phosphatidyl glycerophsophate(plasmodium) => Phosphatidyl glycerol(plasmodium) + Phosphate  (cytosol)

83. Phospholipase A2(C16:0,C18:1) (PLA2_1_16_0_18_1)
   H2O + Phosphatidyl ethanolamine(plasmodium,C16:0,C18:1) => H+ + Lysophosphatidyl ethanolamine(plasmodium,C16:0) + Octadecenoate (n-C18:1)  (cytosol)
   Genes: PBANKA_030620 or PBANKA_113430 or PBANKA_031530

84. Phosphatidyl choline-sterolO-acyl transferase (LCAT1e_16_0_18_1)
   Chsterol c + Phosphatidyl choline(plasmodium,C16:0,C18:1) => Lysophosphatidyl choline(plasmodium,C18:1) + (chole)sterol ester  (cytosol)
   Genes: PBANKA_112810

85. Lysophospholipase(C18:1) (LPASE_18_3)
   H2O + Lysophosphatidyl choline(plasmodium,C18:1) => Sn-Glycero-3-phosphocholine + H+ + Octadecenoate (n-C18:1)  (cytosol)
   Genes: PBANKA_122030 or PBANKA_122020

86. 1-acylglycerol-3-phosphateO-acyl transferase1(C16:0,C18:2) (AGPAT1_16_0_18_7)
   Lysophosphatidic acid(plasmodium,C16:0) + Linoleic coenzyme A => CoA + Phosphatidic acid(plasmodium,C16:0,C18:2)  (cytosol)
   Genes: PBANKA_130820

87. Phosphatidic acid phosphatase(C16:0,C18:2) (PPAP_16_0_18_5)
   H2O + Phosphatidic acid(plasmodium,C16:0,C18:2) => Diacylglycerol(plasmodium,C16:0,C18:2) + Phosphate  (cytosol)
   Genes: PBANKA_040180

88. Choline phosphotransferase(C16:0,C18:2) (CEPTC_16_0_18_4)
   CDPcholine + Diacylglycerol(plasmodium,C16:0,C18:2) => CMP + H+ + Phosphatidyl choline(plasmodium,C16:0,C18:2)  (cytosol)
   Genes: PBANKA_112700

89. Phospholipase A2(C16:0,C18:2) (PLA2_2_16_0_18_4)
   H2O + Phosphatidyl choline(plasmodium,C16:0,C18:2) => H+ + Linoleic acid (all cis C18:2) n-6 + Lysophosphatidyl choline(plasmodium,C16:0)  (cytosol)
   Genes: PBANKA_030620 or PBANKA_113430 or PBANKA_031530

90. Phosphatidyl cholinephospho lipaseC(C16:0,C18:2) (PCPLC_16_0_18_2)
   H2O + Phosphatidyl choline(plasmodium,C16:0,C18:2) => Choline phosphate + Diacylglycerol(plasmodium,C16:0,C18:2) + H+  (cytosol)
   Genes: PBANKA_121190

91. Ethanolamine phosphotransferase(C16:0,C18:2) (CEPTE_16_0_18_4)
   CDPethanolamine + Diacylglycerol(plasmodium,C16:0,C18:2) => CMP + H+ + Phosphatidyl ethanolamine(plasmodium,C16:0,C18:2)  (cytosol)
   Genes: PBANKA_112700

92. Phosphatidyl ethanolamine phospholipaseC(C16:0,C18:2) (PEPLC_16_0_18_2)
   H2O + Phosphatidyl ethanolamine(plasmodium,C16:0,C18:2) => Diacylglycerol(plasmodium,C16:0,C18:2) + Ethanolamine phosphate + H+  (cytosol)
   Genes: PBANKA_121190

93. Diacylglycerol Kinase(C16:0,C18:2) (DAGK_16_0_18_2)
   ATP + Diacylglycerol(plasmodium,C16:0,C18:2) => ADP + H+ + Phosphatidic acid(plasmodium,C16:0,C18:2)  (cytosol)
   Genes: PBANKA_133460 or PBANKA_083120

94. Phospholipase A2(C16:0,C18:2) (PLA2_1_16_0_18_2)
   H2O + Phosphatidyl ethanolamine(plasmodium,C16:0,C18:2) => H+ + Linoleic acid (all cis C18:2) n-6 + Lysophosphatidyl ethanolamine(plasmodium,C16:0)  (cytosol)
   Genes: PBANKA_030620 or PBANKA_113430 or PBANKA_031530

95. Phosphatidyl choline-sterolO-acyl transferase (LCAT1e_16_0_18_2)
   Chsterol c + Phosphatidyl choline(plasmodium,C16:0,C18:2) => Lysophosphatidyl choline(plasmodium,C18:2) + (chole)sterol ester  (cytosol)
   Genes: PBANKA_112810

96. Lysophospholipase(C18:w) (LPASE_18_4)
   H2O + Lysophosphatidyl choline(plasmodium,C18:2) => Sn-Glycero-3-phosphocholine + H+ + Linoleic acid (all cis C18:2) n-6  (cytosol)
   Genes: PBANKA_122030 or PBANKA_122020

97. 1-acylglycerol-3-phosphateO-acyltransferase 1(C16:0,C20:4) (AGPAT1_16_0_20_5)
   Lysophosphatidic acid(plasmodium,C16:0) + C20:4-CoA => CoA + Phosphatidic acid(plasmodium,C16:0,C20:4)  (cytosol)
   Genes: PBANKA_130820

98. Phosphatidic acid phosphatase(C16:0,C20:4) (PPAP_16_0_20_5)
   H2O + Phosphatidic acid(plasmodium,C16:0,C20:4) => Diacylglycerol(plasmodium,C16:0,C20:4) + Phosphate  (cytosol)
   Genes: PBANKA_040180

99. Choline phospho transferase(C16:0,C20:4) (CEPTC_16_0_20_5)
   CDPcholine + Diacylglycerol(plasmodium,C16:0,C20:4) => CMP + H+ + Phosphatidyl choline(plasmodium,C16:0,C20:4)  (cytosol)
   Genes: PBANKA_112700

100. Phospholipase A2(C16:0,C20:4) (PLA2_2_16_0_20_5)
   H2O + Phosphatidyl choline(plasmodium,C16:0,C20:4) => Arachidonic acid + H+ + Lysophosphatidyl choline(plasmodium,C16:0)  (cytosol)
   Genes: PBANKA_030620 or PBANKA_113430 or PBANKA_031530

101. Phospholipase A2(C16:0,C20:4) (PLA2_2_16_0_20_4_artficial)
   H2O + Phosphatidyl choline(plasmodium,C16:0,C20:4) => H+ + Hexadecanoate (n-C16:0) + Lysophosphatidyl choline(plasmodium,C20:4)  (cytosol)
   Genes: PBANKA_030620 or PBANKA_113430 or PBANKA_031530

102. Lysophospholipase(C20:4) (LPASE_20_5)
   H2O + Lysophosphatidyl choline(plasmodium,C20:4) => Arachidonic acid + Sn-Glycero-3-phosphocholine + H+  (cytosol)
   Genes: PBANKA_122030 or PBANKA_122020

103. Phosphatidyl choline-sterolO-acyl transferase (LCAT1e_16_0_20_4)
   Chsterol c + Phosphatidyl choline(plasmodium,C16:0,C20:4) => Lysophosphatidyl choline(plasmodium,C20:4) + (chole)sterol ester  (cytosol)
   Genes: PBANKA_112810

104. Diacylglycerol Kinase(C16:0,C20:4) (DAGK_16_0_20_4)
   ATP + Diacylglycerol(plasmodium,C16:0,C20:4) => ADP + H+ + Phosphatidic acid(plasmodium,C16:0,C20:4)  (cytosol)
   Genes: PBANKA_133460 or PBANKA_083120

105. Glycerol-3-phosphateacyltransferase(C18:0) (GPAM_pf_18_0)
   Glycerol 3-phosphate + Stearoyl-CoA (n-C18:0CoA) => Lysophosphatidic acid(plasmodium,C18:0) + CoA  (cytosol)
   Genes: PBANKA_142850 or PBANKA_141670

106. 1-acylglycerol-3-phosphateO-acyl transferase1(C18:0,C18:0) (AGPAT1_18_0_18_3)
   Lysophosphatidic acid(plasmodium,C18:0) + Stearoyl-CoA (n-C18:0CoA) => CoA + Phosphatidic acid(plasmodium,C18:0,C18:0)  (cytosol)
   Genes: PBANKA_130820

107. Phosphatidic acid phosphatase(C18:0,C18:0) (PPAP_18_0_18_3)
   H2O + Phosphatidic acid(plasmodium,C18:0,C18:0) => Diacylglycerol(plasmodium,C18:0,C18:0) + Phosphate  (cytosol)
   Genes: PBANKA_040180

108. Diacylglycerol acyl transferase (DGATpf_18_0_18_0_ocdcea)
   Diacylglycerol(plasmodium,C18:0,C18:0) + Octadecenoyl-CoA (n-C18:1CoA) => CoA + 1,2-dioctadecanoyl-3-(9Z-octadecenoyl)-sn-glycerol  (cytosol)
   Genes: PBANKA_121620

109. Triacylglycerol acyl hydrolase(18:1/18:2/18:2) (TAGAH_pf_18_0_18_0_18_1)
   H2O + 1,2-dioctadecanoyl-3-(9Z-octadecenoyl)-sn-glycerol => Diacylglycerol(plasmodium,C18:0,C18:0) + H+ + Octadecenoate (n-C18:1)  (cytosol)
   Genes: PBANKA_082490 or PBANKA_092180 or PBANKA_101750

110. Diacylglycerol Kinase(C18:0,C18:0) (DAGK_18_0_18_0)
   ATP + Diacylglycerol(plasmodium,C18:0,C18:0) => ADP + H+ + Phosphatidic acid(plasmodium,C18:0,C18:0)  (cytosol)
   Genes: PBANKA_133460 or PBANKA_083120

111. Phosphatidate cytidyly transferase(C18:0,C18:0) (CDS_18_0_18_3)
   CTP + H+ + Phosphatidic acid(plasmodium,C18:0,C18:0) => CDP diacylglycerol(plasmodium,C18:0,C18:0) + Diphosphate  (cytosol)
   Genes: PBANKA_103260

112. Phosphatidylinositol synthase(plasmodium,C18:0,C18:0) (CDIPTr_18_0_18_3)
   CDP diacylglycerol(plasmodium,C18:0,C18:0) + Myo-Inositol <=> CMP + H+ + Phosphatidyl inositol(plasmodium,C18:0,C18:0)  (cytosol)
   Genes: PBANKA_141410

113. 1-acylglycerol-3-phosphateO-acyl transferase1(C18:0,C18:1) (AGPAT1_18_0_18_4)
   Lysophosphatidic acid(plasmodium,C18:0) + Octadecenoyl-CoA (n-C18:1CoA) => CoA + Phosphatidic acid(plasmodium,C18:0,C18:1)  (cytosol)
   Genes: PBANKA_130820

114. Phosphatidic acid phosphatase(C18:0,C18:1) (PPAP_18_0_18_4)
   H2O + Phosphatidic acid(plasmodium,C18:0,C18:1) => Diacylglycerol(plasmodium,C18:0,C18:1) + Phosphate  (cytosol)
   Genes: PBANKA_040180

115. 1,2-diacyl-sn-glycerolacyl hydrolase(C18:0,C18:1) (DAGAH180181)
   Diacylglycerol(plasmodium,C18:0,C18:1) + H2O => H+ + 1-monoacylglycerol (18:0) + Octadecenoate (n-C18:1)  (cytosol)
   Genes: PBANKA_082490 or PBANKA_092180 or PBANKA_101750

116. Diacylglycerol acyl transferase (DGATpf_18_0_18_1_pmtcoa)
   Diacylglycerol(plasmodium,C18:0,C18:1) + Palmitoyl-CoA (n-C16:0CoA) => CoA + Triacylglycerol(18:0/18:1(9Z)/16:0) or 1-palmitoyl-2-stearoyl-3-oleoyl-glycerol  (cytosol)
   Genes: PBANKA_121620

117. Triacylglycerol acyl hydrolase(18:0/18:1(9Z)/16:0) (TAGAH_pf_18_0_18_1_16_0)
   H2O + Triacylglycerol(18:0/18:1(9Z)/16:0) or 1-palmitoyl-2-stearoyl-3-oleoyl-glycerol => Diacylglycerol(plasmodium,C18:0,C18:1) + H+ + Hexadecanoate (n-C16:0)  (cytosol)
   Genes: PBANKA_082490 or PBANKA_092180 or PBANKA_101750

118. Diacylglycerol Kinase(C18:0,C18:1) (DAGK_18_0_18_1)
   ATP + Diacylglycerol(plasmodium,C18:0,C18:1) => ADP + H+ + Phosphatidic acid(plasmodium,C18:0,C18:1)  (cytosol)
   Genes: PBANKA_133460 or PBANKA_083120

119. Phosphatidate cytidyly transferase(C18:0,C18:1) (CDS_18_0_18_4)
   CTP + H+ + Phosphatidic acid(plasmodium,C18:0,C18:1) => CDP diacylglycerol(plasmodium,C18:0,C18:1) + Diphosphate  (cytosol)
   Genes: PBANKA_103260

120. Phosphatidyl serine syntase(C18:0,C18:1) (PSSA_18_0_18_1)
   CDP diacylglycerol(plasmodium,C18:0,C18:1) + L-Serine => CMP + H+ + Phosphatidyl serine(plasmodium,C18:0,C18:1)  (cytosol)
   Genes: PBANKA_114270

121. Phosphatidylinositol synthase(plasmodium,C18:0,C18:1) (CDIPTr_18_0_18_4)
   CDP diacylglycerol(plasmodium,C18:0,C18:1) + Myo-Inositol <=> CMP + H+ + Phosphatidyl inositol(plasmodium,C18:0,C18:1)  (cytosol)
   Genes: PBANKA_141410

122. Phosphatidyl inositol3-kinase(C18:0,C18:1) (PIK3_18_0_18_1)
   ATP + Phosphatidyl inositol(plasmodium,C18:0,C18:1) => ADP + H+ + 1-Phosphatidyl-1D-myo-inositol3-phosphate(plasmodium,C18:0,C18:1)  (cytosol)
   Genes: PBANKA_111490 or PBANKA_040930

123. Phosphatidyl inositol3-phosphate5-kinase(C18:0,C18:1) (PI3P4K_18_0_18_1_EC_2_7_1_68)
   ATP + 1-Phosphatidyl-1D-myo-inositol3-phosphate(plasmodium,C18:0,C18:1) => ADP + H+ + Phosphatidylinositol 3,4-bisphosphate(plasmodium,C18:0,C18:1)  (cytosol)
   Genes: PBANKA_020310 or PBANKA_091860 or PBANKA_051520

124. Phosphatidyl inositol3,4,5triphosphate(C18:0,C18:1) (PI34P5K_18_0_18_3)
   ATP + Phosphatidylinositol 3,4-bisphosphate(plasmodium,C18:0,C18:1) => ADP + H+ + Phosphatidylinositol 3,4,5-trisphosphate(plasmodium,C18:0,C18:1)  (cytosol)
   Genes: PBANKA_111490 or PBANKA_040930

125. Phosphatidyl inositol N-acetylglucosaminyl transferase(plasmodium,C18:0,C18:1) (PIACGT_18_0_18_1)
   Phosphatidyl inositol(plasmodium,C18:0,C18:1) + UDP-N-acetyl-D-glucosamine => N-Acetyl-D-glucosaminyl phosphatidyl inositol(plasmodium,C18:0,C18:1) + H+ + UDP  (cytosol)
   Genes: PBANKA_1118100 or PBANKA_051620 or PBANKA_083610 or PBANKA_090760

126. N-acetylglucosaminyl phosphatidylinositol deacetylase(plasmodium,C18:0,C18:1) (ACGPID_18_0_18_1)
   N-Acetyl-D-glucosaminyl phosphatidyl inositol(plasmodium,C18:0,C18:1) + H2O => Acetate + D-glucosaminyl phosphatidyl inositol(plasmodium,C18:0,C18:1)  (cytosol)
   Genes: PBANKA_081210 or PBANKA_112360

127. Glucosaminylphosphatidylinositolacetyltransferase(plasmodium,C18:0,C18:1,C16:0) (GPIAT_18_0_18_1_16_0)
   D-glucosaminyl phosphatidyl inositol(plasmodium,C18:0,C18:1) + Palmitoyl-CoA (n-C16:0CoA) => CoA + Glucosaminyl-acylphosphatidyl inositol(plasmodium,C18:0,C18:1,inositol-C16:0)  (cytosol)
   Genes: PBANKA_123000

128. Phosphatidyl inositol 4-kinase(C18:0,C18:1) (PIK4_18_0_18_3)
   ATP + Phosphatidyl inositol(plasmodium,C18:0,C18:1) => ADP + H+ + 1-Phosphatidyl-1D-myo-inositol4-phosphate(plasmodium,C18:0,C18:1)  (cytosol)
   Genes: PBANKA_072200 or PBANKA_1109400 or PBANKA_040930

129. Phosphatidyl inositol3-phosphate4-kinase(C18:0,C18:1) (PI3P4K_18_0_18_1_EC_2_7_1_137)
   ATP + 1-Phosphatidyl-1D-myo-inositol4-phosphate(plasmodium,C18:0,C18:1) => ADP + H+ + Phosphatidylinositol 3,4-bisphosphate(plasmodium,C18:0,C18:1)  (cytosol)
   Genes: PBANKA_111490 or PBANKA_040930

130. Phosphatidyl inositol 4-phosphate5-kinase(C18:0,C18:1) (PI4P5K_18_0_18_3)
   ATP + 1-Phosphatidyl-1D-myo-inositol4-phosphate(plasmodium,C18:0,C18:1) => ADP + H+ + Phosphatidyl inositol4,5-bisphosphate(plasmodium,C18:0,C18:1)  (cytosol)
   Genes: PBANKA_020310 or PBANKA_091860 or PBANKA_051520

131. Phosphatidyl inositol 4,5-bisphosphatephospholipase C(C18:0,C18:1) (PI45PLC_18_0_18_3)
   H2O + Phosphatidyl inositol4,5-bisphosphate(plasmodium,C18:0,C18:1) => Diacylglycerol(plasmodium,C18:0,C18:1) + H+ + 1D myo Inositol 1 4 5 trisphosphate  (cytosol)
   Genes: PBANKA_121190

132. 1-acylglycerol-3-phosphate O-acyltransferase 1(C18:0,C20:4) (AGPAT1_18_0_20_5)
   Lysophosphatidic acid(plasmodium,C18:0) + C20:4-CoA => CoA + Phosphatidic acid(plasmodium,C18:0,C20:4)  (cytosol)
   Genes: PBANKA_130820

133. Phosphatidatecytidylyl transferase(C18:0,C20:4) (CDS_18_0_20_5)
   CTP + H+ + Phosphatidic acid(plasmodium,C18:0,C20:4) => CDP diacylglycerol(plasmodium,C18:0,C20:4) + Diphosphate  (cytosol)
   Genes: PBANKA_103260

134. Phosphatidyl serine syntase(C18:0,C20:4) (PSSA_18_0_20_4)
   CDP diacylglycerol(plasmodium,C18:0,C20:4) + L-Serine => CMP + H+ + Phosphatidyl serine(plasmodium,C18:0,C20:4)  (cytosol)
   Genes: PBANKA_114270

135. Glycerol-3-phosphateacyltransferase(C18:1) (GPAM_pf_18_1)
   Glycerol 3-phosphate + Octadecenoyl-CoA (n-C18:1CoA) => Lysophosphatidic acid(plasmodium,C18:1) + CoA  (cytosol)
   Genes: PBANKA_142850 or PBANKA_141670

136. 1-acylglycerol-3-phosphateO-acyl transferase1(C18:1,C18:1) (AGPAT1_18_1_18_5)
   Lysophosphatidic acid(plasmodium,C18:1) + Octadecenoyl-CoA (n-C18:1CoA) => CoA + Phosphatidic acid(plasmodium,C18:1,C18:1)  (cytosol)
   Genes: PBANKA_130820

137. Phosphatidic acid phosphatase(C18:1,C18:1) (PPAP_18_1_18_3)
   H2O + Phosphatidic acid(plasmodium,C18:1,C18:1) => Diacylglycerol(plasmodium,C18:1,C18:1) + Phosphate  (cytosol)
   Genes: PBANKA_040180

138. Choline phosphotransferase(C18:1,C18:1) (CEPTC_18_1_18_3)
   CDPcholine + Diacylglycerol(plasmodium,C18:1,C18:1) => CMP + H+ + Phosphatidyl choline(plasmodium,C18:1,C18:1)  (cytosol)
   Genes: PBANKA_112700

139. Phospholipase A2(C18:1,C18:1) (PLA2_2_18_1_18_3)
   H2O + Phosphatidyl choline(plasmodium,C18:1,C18:1) => H+ + Lysophosphatidyl choline(plasmodium,C18:1) + Octadecenoate (n-C18:1)  (cytosol)
   Genes: PBANKA_030620 or PBANKA_113430 or PBANKA_031530

140. Phosphatidyl cholinephospho lipaseC(C18:1,C18:1) (PCPLC_18_1_18_1)
   H2O + Phosphatidyl choline(plasmodium,C18:1,C18:1) => Choline phosphate + Diacylglycerol(plasmodium,C18:1,C18:1) + H+  (cytosol)
   Genes: PBANKA_121190

141. Ethanolamine phosphotransferase(C18:1,C18:1) (CEPTE_18_1_18_3)
   CDPethanolamine + Diacylglycerol(plasmodium,C18:1,C18:1) => CMP + H+ + Phosphatidyl ethanolamine(plasmodium,C18:1,C18:1)  (cytosol)
   Genes: PBANKA_112700

142. Phosphatidyl ethanolamine phospholipaseC(C18:1,C18:1) (PEPLC_18_1_18_1)
   H2O + Phosphatidyl ethanolamine(plasmodium,C18:1,C18:1) => Diacylglycerol(plasmodium,C18:1,C18:1) + Ethanolamine phosphate + H+  (cytosol)
   Genes: PBANKA_121190

143. Diacylglycerol Kinase(C18:1,C18:1) (DAGK_18_1_18_1)
   ATP + Diacylglycerol(plasmodium,C18:1,C18:1) => ADP + H+ + Phosphatidic acid(plasmodium,C18:1,C18:1)  (cytosol)
   Genes: PBANKA_133460 or PBANKA_083120

144. Phosphatidate cytidyly transferase(C18:1,C18:1) (CDS_18_1_18_3)
   CTP + H+ + Phosphatidic acid(plasmodium,C18:1,C18:1) => CDP diacylglycerol(plasmodium,C18:1,C18:1) + Diphosphate  (cytosol)
   Genes: PBANKA_103260

145. Phosphatidyl serine syntase(C18:1,C18:1) (PSSA_18_1_18_1)
   CDP diacylglycerol(plasmodium,C18:1,C18:1) + L-Serine => CMP + H+ + Phosphatidyl serine(plasmodium,C18:1,C18:1)  (cytosol)
   Genes: PBANKA_114270

146. Phosphatidyl serine decarboxylase(C18:1,C18:1) (PSD_18_1_18_1)
   H+ + Phosphatidyl serine(plasmodium,C18:1,C18:1) => CO2 + Phosphatidyl ethanolamine(plasmodium,C18:1,C18:1)  (cytosol)
   Genes: PBANKA_082870

147. Phospholipase A2(C18:1,C18:1) (PLA2_1_18_1_18_1)
   H2O + Phosphatidyl ethanolamine(plasmodium,C18:1,C18:1) => H+ + Lysophosphatidyl ethanolamine(plasmodium,C18:1) + Octadecenoate (n-C18:1)  (cytosol)
   Genes: PBANKA_030620 or PBANKA_113430 or PBANKA_031530

148. Lysophospholipase(lysophosphatidyl ethanolamine,C18:1) (LPASE_2_18_1)
   H2O + Lysophosphatidyl ethanolamine(plasmodium,C18:1) => Sn-Glycero-3-phosphoethanolamine + H+ + Octadecenoate (n-C18:1)  (cytosol)
   Genes: PBANKA_122030 or PBANKA_122020

149. Phosphatidylinositol synthase(plasmodium,C18:1,C18:1) (CDIPTr_18_1_18_3)
   CDP diacylglycerol(plasmodium,C18:1,C18:1) + Myo-Inositol <=> CMP + H+ + Phosphatidyl inositol(plasmodium,C18:1,C18:1)  (cytosol)
   Genes: PBANKA_141410

150. 1-acylglycerol-3-phosphateO-acyl transferase1(C18:1,C18:2) (AGPAT1_18_1_18_6)
   Lysophosphatidic acid(plasmodium,C18:1) + Linoleic coenzyme A => CoA + Phosphatidic acid(plasmodium,C18:1,C18:2)  (cytosol)
   Genes: PBANKA_130820

151. Phosphatidic acid phosphatase(C18:1,C18:2) (PPAP_18_1_18_4)
   H2O + Phosphatidic acid(plasmodium,C18:1,C18:2) => Diacylglycerol(plasmodium,C18:1,C18:2) + Phosphate  (cytosol)
   Genes: PBANKA_040180